Level of organisation: Tissue
Component: object prolactin (PR:000013246), action increased
Upstream events: prolonged, estrus cycle
Downstream events: Hyperplasia, Mammary gland

Name: Increased, prolactin exposure
Key event 1077, AOP-Wiki

Part of:
- GnRH pulse disruption leading to mammary adenomas and carcinomas in the SD rat. (AOP 168, as key event)